MNXR199999: reaction in the MetaNetX namespace

Reaction: CO2 + (2S)-2-aminodecanoyl-[L-seryl-carrier protein ClbE] + 2 NADP(+) + a soluble [acyl-carrier protein] + H2O = an aminomalonyl-[L-seryl-carrier protein] + 3 H(+) + O-(S-octanoylpantetheine-4'-phosphoryl)-L-serine residue + 2 NADPH
Mass and charge balanced.
Compounds:
- CO2 (MNXM13; chebi:16526), CO2, charge 0, SMILES O=C=O
- (2S)-2-aminodecanoyl-[L-seryl-carrier protein ClbE] (MNXM1562595; metacycM:2-Aminodecanoyl-ClbE), C24H45N4O9PS*2, charge 0, SMILES [*]N[C@@H](COP(=O)([O-])OCC(C)(C)[C@@H](O)C(=O)NCCC(=O)NCCSC(=O)[C@@H]([NH3+])CCCCCCCC)C([*])=O
- NADP(+) (MNXM5; chebi:58349), C21H25N7O17P3, charge -3, SMILES NC(=O)C1=CC=C[N+]([C@@H]2O[C@H](COP(=O)([O-])OP(=O)([O-])OC[C@H]3O[C@@H](N4C=NC5=C4N=CN=C5N)[C@H](OP(=O)([O-])[O-])[C@@H]3O)[C@@H](O)[C@H]2O)=C1
- a soluble [acyl-carrier protein] (MNXM740695; metacycM:ACP), C14H25N3O8PS*2, charge -1, SMILES [*]N[C@@H](COP(=O)([O-])OCC(C)(C)[C@@H](O)C(=O)NCCC(=O)NCCS)C([*])=O
- H2O (WATER; mnx:WATER), H2O, charge 0, SMILES [H]O[H]
- an aminomalonyl-[L-seryl-carrier protein] (MNXM163302; metacycM:Aminomalonyl-PCP), C17H28N4O11PS*2, charge -1, SMILES [*]N[C@@H](COP(=O)([O-])OCC(C)(C)[C@@H](O)C(=O)NCCC(=O)NCCSC(=O)[C@@H]([NH3+])C(=O)[O-])C([*])=O
- H(+) (MNXM1; mnx:PROTON), H, charge 1, SMILES [H+]
- O-(S-octanoylpantetheine-4'-phosphoryl)-L-serine residue (MNXM728539; chebi:78463), C22H39N3O9PS*2, charge -1, SMILES [*]N[C@@H](COP(=O)([O-])OCC(C)(C)[C@@H](O)C(=O)NCCC(=O)NCCSC(=O)CCCCCCC)C([*])=O
- NADPH (MNXM738702; chebi:57783), C21H26N7O17P3, charge -4, SMILES NC(=O)C1=CN([C@@H]2O[C@H](COP(=O)([O-])OP(=O)([O-])OC[C@H]3O[C@@H](N4C=NC5=C4N=CN=C5N)[C@H](OP(=O)([O-])[O-])[C@@H]3O)[C@@H](O)[C@H]2O)C=CC1

The same reaction in each source database:
- MetaCyc RXN-23363: an octanoyl-[acp] + an aminomalonyl-[L-seryl-carrier protein] + 2 NADPH + 3 H+ => (2S)-2-aminodecanoyl-[L-seryl-carrier protein ClbE] + a soluble [acyl-carrier protein] + CO2 + H2O + 2 NADP+
